Serine palmitoyltransferase 2 (LCB2, YDR062W, UniProt P40970); also called SPT 2, Long chain base biosynthesis protein 2

Organism: Saccharomyces cerevisiae S288C
EC: 2.3.1.50
Location: Cytoplasm. Endoplasmic reticulum. Membrane; Multi-pass membrane protein (Potential)
General function: Involved in transferase activity
Specific function: Catalytic subunit of serine palmitoyltransferase (SPT), which catalyzes the committed step in the synthesis of sphingolipids, the condensation of serine with palmitoyl CoA to form the long chain base 3-ketosphinganine

Pathways:
Sphingolipid metabolism (PW002479); Sphingolipid metabolism (ec00600)

Reactions:
Palmityl-CoA + L-Serine => 3-Dehydrosphinganine + Carbon dioxide + Coenzyme A

Metabolites:
Coenzyme A; L-Serine; 3-Dehydrosphinganine; Palmityl-CoA; palmitoyl-CoA; Carbon dioxide

Gene Ontology:
Function: transferase activity, transferring nitrogenous groups; cofactor binding; pyridoxal phosphate binding; catalytic activity; transferase activity; binding
Process: metabolic process; biosynthetic process

References:
PMID 8063782, PMID 8058731, PMID 8789263, PMID 9169867, PMID 17322287, PMID 10713067, PMID 11781309, PMID 14562095, PMID 14562106, PMID 15485854, PMID 20182505